Category: Type-1 seryl-tRNA synthetase
Organism: Homo sapiens
Source: UniProt family, subfamily

Members (2):
1. SARS1, SARS2